A KEGG ortholog group

Pathways
  Two-component system (map02020)
  Biofilm formation - Pseudomonas aeruginosa (map02025)

Functional classification
  KEGG Orthology (KO) > Brite Hierarchies > Protein families: metabolism > Protein kinases
  KEGG Orthology (KO) > Brite Hierarchies > Protein families: signaling and cellular processes > Two-component system
  KEGG Orthology (KO) > Brite Hierarchies > Protein families: signaling and cellular processes > Bacterial motility proteins
  Protein kinases > Histidine kinases > CheA family [OT]
  Two-component system > CheA family > ChpA-ChpB/PilGH (chemosensory)
  Bacterial motility proteins > Pilus system > Twitching motility proteins
  Bacterial motility proteins > Pilus system > Chemosensory pili system proteins

This ortholog is chemosensory pili system protein ChpA (sensor histidine kinase/response regulator).
KEGG ortholog K06596
Symbol: chpA

Genes in model organisms
  Pseudomonas aeruginosa PAO1: chpA

Cross-references
  COG: COG0643 COG0784
  GO: 0000155 0000156

References
  Whitchurch CB et al. Characterization of a complex chemosensory signal transduction system which controls twitching motility in Pseudomonas aeruginosa. Mol Microbiol 52:873-93 (2004) doi:10.1111/j.1365-2958.2004.04026.x
  Leech AJ and Mattick JS. Effect of site-specific mutations in different phosphotransfer domains of the chemosensory protein ChpA on Pseudomonas aeruginosa motility. J Bacteriol 188:8479-86 (2006) doi:10.1128/JB.00157-06
  Bertrand JJ et al. Genetic analysis of the regulation of type IV pilus function by the Chp chemosensory system of Pseudomonas aeruginosa. J Bacteriol 192:994-1010 (2010) doi:10.1128/JB.01390-09
